Compound: dTDP-L-dihydrostreptose
KEGG compound C03442

Properties
Formula: C16H26N2O15P2
Exact mass: 548.0808
Mol weight: 548.33

Reactions
dTDP-L-dihydrostreptose + Streptidine 6-phosphate <=> dTDP + O-(1->4)-alpha-L-Dihydrostreptosyl-streptidine 6-phosphate (R04222, EC 2.4.2.27)
dTDP-L-rhamnose <=> dTDP-L-dihydrostreptose (R05516)

Pathways
Streptomycin biosynthesis (map00521)
Metabolic pathways (map01100)
Biosynthesis of secondary metabolites (map01110)
Biosynthesis of nucleotide sugars (map01250)

Classification
Nucleotide sugars [br08020.html] > Monosaccharides vs nucleotides

Cross-references
PubChem: 6266
ChEBI: 16081
J-GLOBAL: J2.742.584D
